UBAP2L (ubiquitin associated protein 2 like)
Homo sapiens, PhosphoSitePlus regulatory sites

Protein type: RNA-binding; Ubiquitin conjugating system
UniProt: Q14157

Modified sites with a known effect (3):
- R187 dimethylation: GRGGSGRrGGRFSAQ | function: molecular association, regulation | note: regulation of stress-granule dynamics by NICE-4 arginine methylation | PMID 31114027
- R190 dimethylation: GSGRRGGrFSAQGMG | function: molecular association, regulation | note: regulation of stress-granule dynamics by NICE-4 arginine methylation | PMID 31114027
- S454 phosphorylation: AAPPPPSsPLPSKST | process: cell growth, induced; autophagy, inhibited | PMID 37062825
